MNXR177786: RXN1F-18.c

Reaction: UNKNOWN (MNXM1104964) = indole-3-carbaldehyde (MNXM7444)
Not balanced or not checked.
Compounds:
- UNKNOWN (MNXM1104964; seedM:cpd28297)
- indole-3-carbaldehyde (MNXM7444; chebi:28238), C9H7NO, charge 0, SMILES O=CC1=CNC2=C1C=CC=C2
EC numbers: 1.14.14.-

The same reaction in each source database:
- ModelSEED rxn26516 (RXN1F-18.c): UNKNOWN = Indole-3-carbaldehyde
